MNXR97502: Carnitine O-palmitoyltransferase

Reaction: (8Z,11Z,14Z)-eicosatrienoyl-CoA (MNXM1104037) + (R)-carnitine (MNXM1105737) = CoA (MNXM727276) + dihomo-gamma-linolenyl carnitine (MNXM8541)
Mass and charge balanced.

The same reaction in each source database:
- BiGG DLNLCGCPT1 (Carnitine O-palmitoyltransferase): Coenzyme A + Dihomo-gamma-linolenyl carnitine = L-Carnitine + Dihomo-gamma-linolenyl coenzyme A
- BiGG DLNLCGCPT2 (Carnitine transferase): L-Carnitine + Dihomo-gamma-linolenyl coenzyme A = Coenzyme A + Dihomo-gamma-linolenyl carnitine
- BiGG HMR_2890 (Carnitine O-Acetyltransferase): L-Carnitine + Dihomo-gamma-linolenyl coenzyme A = Coenzyme A + Dihomo-gamma-linolenyl carnitine
